Organism: Homo sapiens
Source: UniProt family, family

Members (14):
1. SLC39A1, SLC39A10, SLC39A11, SLC39A12, SLC39A13, SLC39A14, SLC39A2, SLC39A3, SLC39A4, SLC39A5, SLC39A6, SLC39A7, SLC39A8, SLC39A9

Category: ZIP transporter (TC 2.A.5)